F-box protein 10
KEGG ortholog K10296
Symbol: FBXO10

Functional classification:
KEGG Orthology (KO) > Brite Hierarchies > Protein families: genetic information processing > Ubiquitin system
Ubiquitin system > Ubiquitin ligases (E3) > Multi subunit type E3 > SCF complex > Target recognizing subunit (F-box)

Genes in model organisms:
Homo sapiens (human): FBXO10
Mus musculus (house mouse): Fbxo10
Rattus norvegicus (rat): Fbxo10
Danio rerio (zebrafish): fbxo10

References:
Chiorazzi M et al. Related F-box proteins control cell death in Caenorhabditis elegans and human lymphoma. Proc Natl Acad Sci U S A 110:3943-8 (2013) doi:10.1073/pnas.1217271110
